Causal activity model. Organism: Danio rerio.

1. activity of tfg [mutant phenotype: PMID 35986567]
   is causally upstream of or within regulation of neuron projection development [mutant phenotype: PMID 35986567]
2. activity of tfg [mutant phenotype: PMID 35986567]
   is causally upstream of or within swimming behavior [mutant phenotype: PMID 35986567]
Other statements:
- molecular_function
- regulation of neuron projection development
- swimming behavior
- tfg

Gene products: tfg

Model: Regulation of neuron projection development enabled by tfg Drer